Pathway: UMP biosynthesis via salvage pathway
Organism: Caulobacter sp. (strain K31)

Class: Pyrimidine metabolism

Sub-pathway: UMP from uracil
Step 1 of 1: Uracil phosphoribosyltransferase, gene upp (Caul_3184), UniProt B0T2R0, EC 2.4.2.9
  UMP + diphosphate = 5-phospho-alpha-D-ribose 1-diphosphate + uracil [RHEA:13017]
  Cofactors: Mg(2+)
  Regulation: Allosterically activated by GTP.
  Evidence for the pathway: by sequence model
